Relations of Homo sapiens UBLCP1 in HumanCyc, through Pathway Commons
The pairs below are inferred automatically from reactions and complexes. Any citations are for those, not for the pair itself.

UBLCP1 catalyses a step that precedes the step catalysed by GALNT1 [PMID 7592619, 8690719]; GALNT10; GALNT11; GALNT12; GALNT13; GALNT14; GALNT15; GALNT16; GALNT17; GALNT18; GALNT2; GALNT3; GALNT4; GALNT5; GALNT6; GALNT7; GALNT8; GALNT9; GALNTL6; OGT [PMID 2137449]; SELENOO [PMID 30270044].